A compound

Properties:
Formula: C33H34N4O6
Exact mass: 582.2478
Mol weight: 582.64

Reactions:
Heme + 3 Reduced acceptor + 3 Oxygen <=> this compound + CO + Fe2+ + 3 Acceptor + 3 H2O (R11816, EC 1.14.99.58)

Pathways:
Porphyrin metabolism (map00860)
Biosynthesis of secondary metabolites (map01110)

The compound described above: Biliverdin-IX-delta
KEGG compound C21723

Cross-references:
PubChem: 350078300
